MNXR177618: RXN-9991.c

Reaction: alpha-D-mannose 6-phosphate (MNXM1364108) + phosphoenolpyruvate (MNXM73) = 3-deoxy-D-glycero-beta-D-galacto-non-2-ulopyranosonate 9-phosphate (MNXM741783) + phosphate (MNXM9)
Not balanced or not checked.

The same reaction in each source database:
- ModelSEED rxn25966 (RXN-9991.c): Phosphoenolpyruvate + 5 H+ + D-mannose-6-phosphate = Phosphate + 2-keto-3-deoxy-D-glycero-D-galacto-nononate-9-phosphate
